DNA polymerase theta
Class: enzyme
Family: DNA polymerases
Genes: human POLQ; mouse Polq; rat Polq

Ligands:
1. ART558 (inhibitor, inhibition; pIC50 8.1; human; PMID 36200480)
2. ART812 (inhibitor, inhibition; pIC50 8.1; human; PMID 36200480)
3. RP-2119 (inhibitor, inhibition; pIC50 9.1; human; PMID 40920169)
4. RP-6685 (inhibitor, inhibition; pIC50 8.2; human; PMID 36126059)
5. SY-589 (inhibitor, inhibition, selective; pIC50 8.6; human; PMID 41575169)